Organism: Homo sapiens

Regulation collected from pathway and interaction resources:
AMFR (E3 ubiquitin-protein ligase AMFR) inhibits [this gene product] [BioGRID, SIGNOR; PMID 37703797, 25003069]
MYC (Myc proto-oncogene protein) activates [this gene product] [SPIKE; PMID 17093053]
PRKAA1+PRKAA2+PRKAB1+PRKAB2+PRKAG1+PRKAG2+PRKAG3 complex inhibits [this gene product] [SPIKE; PMID 2369897]
PRKACA (cAMP-dependent protein kinase catalytic subunit alpha) inhibits [this gene product] [HPRD, HPRD-phos, PhosphoPoint, PhosphoSite, SIGNOR, iPTMnet; PMID 2369897]
SYVN1 (E3 ubiquitin-protein ligase synoviolin) inhibits [this gene product] [SIGNOR; PMID 14593114]
Signalling regulators without a cited paper, each inhibits [this gene product]: PRKAG2 [KEGG]; SOD1 [Wang]
SREBF2 (Sterol regulatory element-binding protein 2) induces transcription of [this gene product] [ARACNe-GTEx, DoRothEA-A, ENCODE-proximal, ExTRI, GEREDB, NTNU.Curated, SIGNOR, TRRUST, DoRothEA confidence A; PMID 17448444, 18413311, 19288057, 20936497, 21944868, 31848472]
SREBF1 (Sterol regulatory element-binding protein 1) induces transcription of [this gene product] [ENCODE-proximal, ExTRI, NTNU.Curated, ReMap, TFactS, DoRothEA confidence A; PMID 18413311, 9651391]
AR (Androgen receptor) regulates transcription of [this gene product] [HTRIdb; PMID 20610535]
CREBBP (Histone lysine acetyltransferase CREBBP) induces transcription of [this gene product] [TFactS; PMID 9651391]
FOXO1 (Forkhead box protein O1) induces transcription of [this gene product] [TFactS; PMID 16100571]
FOXO3 (Forkhead box protein O3) induces transcription of [this gene product] [TFactS; PMID 16100571]
STAT5A (Signal transducer and activator of transcription 5A) induces transcription of [this gene product] [TFactS; PMID 16293640]
STAT5B (Signal transducer and activator of transcription 5B) induces transcription of [this gene product] [TFactS; PMID 16293640]
Transcription factors without a cited paper, each regulates transcription of [this gene product]: HIF1A [TFe, DoRothEA confidence A]
hsa-miR-27a targets the mRNA of [this gene product] [miRTarBase; PMID 26646011, 32975270]
hsa-miR-29c targets the mRNA of [this gene product] [miRTarBase; PMID 28112179]
Phosphorylation at Ser872 by PRKACA [HPRD, KEA, PhosphoSite, SIGNOR; PMID 2369897]
Binding partners, no direction known: [this gene product] [HINT, HPRD; PMID 10698924, 11349148, 17574411, 17574412, 18072721, 18155906, 18540668]; INSIG1 [BioGRID, HPRD, SPIKE; PMID 19458199, 20458442, 24371122, 12535518, 16189514]; STARD13 [HPRD, InnateDB; PMID 14697242]; UBIAD1 [HINT, IntAct, Lit-BM-17; PMID 23169578, 33961781]

Intercellular roles and location: extracellular, intracellular, receptor, transmembrane
NetPath pathways: Thyroid-stimulating hormone (TSH)

Target: HMGCR
Identifier: P04035
Protein name: 3-hydroxy-3-methylglutaryl-coenzyme A reductase